MNXR116491: RXN-10730.c

Reaction: 6-[2-(2,4-dihydroxy-6-methylphenyl)-2-oxoethyl]-4-hydroxy-pyran-2-one = heptaketide pyrone intermediate + H(+)
Mass and charge balanced.
Compounds:
- 6-[2-(2,4-dihydroxy-6-methylphenyl)-2-oxoethyl]-4-hydroxy-pyran-2-one (MNXM11803; chebi:74295), C14H12O6, charge 0, SMILES CC1=CC(O)=CC(O)=C1C(=O)CC1=CC(O)=CC(=O)O1
- heptaketide pyrone intermediate (MNXM11804; metacycM:CPD-11566), C14H11O6, charge -1, SMILES CC1=C2C(=O)C=C(CC(=O)CC(=O)[O-])OC2=CC(O)=C1
- H(+) (MNXM1; mnx:PROTON), H, charge 1, SMILES [H+]

The same reaction in each source database:
- MetaCyc RXN-10730: 6-[2-(2,4-dihydroxy-6-methylphenyl)-2-oxoethyl]-4-hydroxypyran-2-one = heptaketide pyrone intermediate + H+
- ModelSEED rxn21085 (RXN-10730.c): heptaketide pyrone = H+ + heptaketide pyrone intermediate
